Organism: Pseudomonas aeruginosa (strain ATCC 15692 / DSM 22644 / CIP 104116 / JCM 14847 / LMG 12228 / 1C / PRS 101 / PAO1)

Sub-pathway: dUMP from dCTP (dUTP route)
Step 1 of 2: dCTP deaminase, gene dcd (PA3480), UniProt Q9HYC9, EC 3.5.4.13
  dCTP + H2O + H(+) = dUTP + NH4(+) [RHEA:22680]
  Evidence for the pathway: by sequence model
Step 2 of 2: Deoxyuridine 5'-triphosphate nucleotidohydrolase, gene dut (PA5321), UniProt Q9HTN3, EC 3.6.1.23
  dUTP + H2O = dUMP + diphosphate + H(+) [RHEA:10248]
  Cofactors: Mg(2+)
  Evidence for the pathway: by sequence model

Pathway: dUMP biosynthesis (pyrimidine metabolism) in Pseudomonas aeruginosa (strain ATCC 15692 / DSM 22644 / CIP 104116 / JCM 14847 / LMG 12228 / 1C / PRS 101 / PAO1).
